RGF1
Organism: Arabidopsis thaliana

Receptors in cell-cell communication lists:
AT1G34110: listed by PlantPhoneDB; from literature
AT3G24240: listed by PlantPhoneDB; from literature
AT4G26540: listed by PlantPhoneDB; from STRING; from literature
AT5G48940: listed by PlantPhoneDB; from literature
AT5G56040: listed by PlantPhoneDB; from literature